Compound: C40-Phthioceranyl-[(hydroxy)phthioceranic acid synthase]
KEGG compound C22125

## Properties
* Formula: C44H84N2O3SR2

## Reactions
* 8 (S)-Methylmalonyl-CoA + Palmitoyl-[(hydroxy)phthioceranic acid synthase] + 16 NADPH + 16 H+ <=> 8 CoA + C40-Phthioceranyl-[(hydroxy)phthioceranic acid synthase] + 16 NADP+ + 8 CO2 + 8 H2O (R12380, EC 2.3.1.287)

## Comment
* Generic compound in reaction hierarchy

## Cross-references
* PubChem: 405226317
